Organism: Mus musculus
Source: miRTarBase
Content: experimentally tested microRNA to target interactions; genes are those of the organism named

Weak evidence from HITS-CLIP, PMID 21258322 (21):
- Sox3 (SRY (sex determining region Y)-box 3)
- Sgms2 (sphingomyelin synthase 2)
- Rbms2 (RNA binding motif, single stranded interacting protein 2)
- Ddx19b (DEAD box helicase 19b)
- Rs1 (retinoschisis (X-linked, juvenile) 1 (human))
- Tigd3 (tigger transposable element derived 3)
- Emc1 (ER membrane protein complex subunit 1)
- Mrpl15 (mitochondrial ribosomal protein L15)
- Rap2a (RAS related protein 2a)
- Krt20 (keratin 20)
- Xkr8 (XK related 8)
- Zswim1 (zinc finger SWIM-type containing 1)
- B3glct (beta-3-glucosyltransferase)
- Rab2b (RAB2B, member RAS oncogene family)
- Paqr5 (progestin and adipoQ receptor family member V)
- Nudt5 (nudix hydrolase 5)
- Fzd7 (frizzled class receptor 7)
- Itpripl1 (inositol 1,4,5-triphosphate receptor interacting protein-like 1)
- Dstyk (dual serine/threonine and tyrosine protein kinase)
- Btbd16 (BTB domain containing 16)
- Sh2d4a (SH2 domain containing 4A)

Weak evidence from HITS-CLIP, PMID 23142080 (3):
Orai1, Cbx5, Ints2

Weak evidence from HITS-CLIP, PMID 23597149 (1):
Slc8a3

Weak evidence from HITS-CLIP, PMID 25083871 (18):
- Ado (2-aminoethanethiol dioxygenase)
- Cenpm (centromere protein M)
- Dzip3 (DAZ interacting protein 3, zinc finger)
- Fkbp9 (FK506 binding protein 9)
- Fzd6 (frizzled class receptor 6)
- Gnaz (guanine nucleotide binding protein, alpha z subunit)
- Jrkl (Jrk-like)
- Mansc1 (MANSC domain containing 1)
- Med28 (mediator complex subunit 28)
- Ncor1 (nuclear receptor co-repressor 1)
- Pcnp (PEST proteolytic signal containing nuclear protein)
- Sema4f (sema domain, immunoglobulin domain (Ig), TM domain, and short cytoplasmic domain)
- Skint7 (selection and upkeep of intraepithelial T cells 7)
- Slf2 (SMC5-SMC6 complex localization factor 2)
- Smim7 (small integral membrane protein 7)
- Sspn (sarcospan)
- Ssr1 (signal sequence receptor, alpha)
- Vamp4 (vesicle-associated membrane protein 4)

microRNA: mmu-miR-742-3p
